ARL2 (Homo sapiens): relations recorded in Comparative Toxicogenomics Database
Gene-to-gene relations here were derived automatically, often by joining two papers through a shared chemical. They need not mean that one gene acts on the other.

ARL2 has its expression controlled by NOG [PMID 27188386].
ARL2 is affected by 4,4'-sulfonyldiphenol [PMID 31945527]; CD437 [PMID 12958071]; FR900359 [PMID 37730182]; bisphenol A [PMID 21786754, 30903817]; cobalt dichloride [PMID 19376846]; copper(II) sulfate [PMID 19549813]; cyclosporin A [PMID 25562108]; dorsomorphin [PMID 27188386]; doxorubicin [PMID 29803840]; hydralazine [PMID 17183730]; hydroquinone O-beta-D-glucopyranoside [PMID 17103032]; ivermectin [PMID 32959892]; paraquat [PMID 23807224]; phenylmercury acetate [PMID 26272509, 27188386]; rotenone [PMID 17651460]; valproic acid [PMID 17183730].